MNXR173926: methylsterol monooxygenase

Reaction: 4alpha-hydroxymethyl-4beta-methyl-5alpha-cholest-7-en-3beta-ol (MNXM1370954) + NAD(P) (MNXM137) + H2O (WATER) = NAD(P)H (MNXM162231) + 4,4-dimethyl-5alpha-cholest-7-en-3beta-ol (MNXM728180) + O2 (MNXM735438)
Not balanced or not checked.
Compounds:
- 4alpha-hydroxymethyl-4beta-methyl-5alpha-cholest-7-en-3beta-ol (MNXM1370954; chebi:146140), C29H50O2, charge 0, SMILES CC(C)CCC[C@@H](C)[C@H]1CC[C@H]2C3=CC[C@H]4[C@](C)(CO)[C@@H](O)CC[C@]4(C)[C@H]3CC[C@]12C
- NAD(P) (MNXM137; metacycM:NAD-P-OR-NOP), C21H25N7O14P2*, charge -1, SMILES [*]O[C@@H]1[C@H](O)[C@@H](COP(=O)([O-])OP(=O)([O-])OC[C@H]2O[C@@H]([N+]3=CC=CC(C(N)=O)=C3)[C@H](O)[C@@H]2O)O[C@H]1N1C=NC2=C(N)N=CN=C21
- H2O (WATER; mnx:WATER), H2O, charge 0, SMILES [H]O[H]
- NAD(P)H (MNXM162231; metacycM:NADH-P-OR-NOP), C21H26N7O14P2*, charge -2, SMILES [*]O[C@@H]1[C@H](O)[C@@H](COP(=O)([O-])OP(=O)([O-])OC[C@H]2O[C@@H](N3C=CCC(C(N)=O)=C3)[C@H](O)[C@@H]2O)O[C@H]1N1C=NC2=C1N=CN=C2N
- 4,4-dimethyl-5alpha-cholest-7-en-3beta-ol (MNXM728180; chebi:16455), C29H50O, charge 0, SMILES CC(C)CCC[C@@H](C)[C@H]1CC[C@H]2C3=CC[C@H]4C(C)(C)[C@@H](O)CC[C@]4(C)[C@H]3CC[C@]12C
- O2 (MNXM735438; chebi:15379), O2, charge 0, SMILES O=O
EC numbers: 1.14.13.72 (Transferred entry: 1.14.18.9)

The same reaction in each source database:
- ModelSEED rxn17094 (methylsterol monooxygenase; 1.14.13.72-RXN.c; 4,4-dimethyl-5alpha-cholest-7-en-3beta-ol,NAD(P)H:oxygen oxidoreductase (hydroxylating); 4,4-dimethyl-5alpha-cholest-7-en-3beta-ol,hydrogen-donor:oxygen oxidoreductase (hydroxylating); 4-methylsterol oxidase; methylsterol hydroxylase): O2 + H+ + 4,4-Dimethyl-5alpha-cholest-7-en-3beta-ol + NADH-P-OR-NOP = H2O + 4beta-Hydroxymethyl-4alpha-methyl-5alpha-cholest-7-en-3beta-ol + NAD-P-OR-NOP
- ModelSEED rxn37880 (4-methylsterol oxidase; 1.14.13.72-RXN.r; 4,4-dimethyl-5alpha-cholest-7-en-3beta-ol,NAD(P)H:oxygen oxidoreductase (hydroxylating); 4,4-dimethyl-5alpha-cholest-7-en-3beta-ol,hydrogen-donor:oxygen oxidoreductase (hydroxylating); methylsterol hydroxylase; methylsterol monooxygenase): O2 + H+ + 4,4-Dimethyl-5alpha-cholest-7-en-3beta-ol + NADH-P-OR-NOP = H2O + 4beta-Hydroxymethyl-4alpha-methyl-5alpha-cholest-7-en-3beta-ol + NAD-P-OR-NOP
